Potential prostate cancer drug target: Bioactivation of androstanediol by conversion to dihydrotestosterone
Potential prostate cancer drug target: Bioactivation of androstanediol by conversion to dihydrotestosterone. James L. Mohler, et al. Clin Cancer Res. ;17(18):5844-5849. PMC3177006, F1

Conversion of cholesterol to prenenolone by the P450 side chain cleavage enzyme (P450ssc) is the first committed step in steroid biosynthesis. The 17α-hydroxylase/17,20-lyase (P450c17) catalyzes multiple 17α-hydroxylase and 17,20-lyase reactions in the steroidogenic pathway that require P450 oxidoreductase (P450ox/red) electron transfer. P450c17 coded by the CYP17A1 gene is the target for inhibition by abiraterone acetate. Progesterone, 17α-hydroxyprogesterone (17α-OH-progesterone) and testosterone are substrates for 5α-reductase type 1, 2 or 3 (5αR1, 2 or 3). Finasteride is an 5αR2 inhibitor. Dutasteride is an inhibitor of 5αR1, 5αR2 and 5αR3. Isozymes of 3β-hydroxysteroid dehydrogenase (3βHSD), 17β-hydroxysteroid dehydrogenase (17βHSD) and aldo-keto reductase (AKR1C3) are often reversible enzymes with oxidative and reductive activities that require nicotinamide adenine dinucleotide cofactors. Testosterone and DHT are the two biologically active androgens that activate AR. Testosterone is the major circulating active androgen formed in the testis. DHT is formed from testosterone in the testis, and can be synthesized in a so-called backdoor pathway (green) from progesterone and androsterone precursors independent of DHEA, androstenedione or testosterone intermediates.
